Organism: Homo sapiens

Regulation collected from pathway and interaction resources:
1. JUN (Transcription factor Jun) induces transcription of [this gene product] [TransmiR; PMID 21245048, 21706050, 24295494]
2. MITF (Microphthalmia-associated transcription factor) activates (majority of sources) or inhibits [this gene product] [TransmiR; PMID 19056895, 26236014]
3. BANP (Protein BANP) represses transcription of [this gene product] [TransmiR; PMID 23876508]
4. ESR1 (Estrogen receptor) induces transcription of [this gene product] [TransmiR; PMID 20388878]
5. ETS1 (Protein C-ets-1) induces transcription of [this gene product] [TransmiR; PMID 21711453]
6. F2 (Prothrombin) induces transcription of [this gene product] [TransmiR; PMID 19351827]
7. FOSL1 (Fos-related antigen 1) induces transcription of [this gene product] [TransmiR; PMID 21868360]
8. HMGA1 (High mobility group protein HMG-I/HMG-Y) induces transcription of [this gene product] [TransmiR; PMID 21656127]
9. HOXB7 (Homeobox protein Hox-B7) induces transcription of [this gene product] [TransmiR; PMID 23400877]
10. MYC (Myc proto-oncogene protein) represses transcription of [this gene product] [TransmiR; PMID 26817819]
11. PBX2 (Pre-B-cell leukemia transcription factor 2) induces transcription of [this gene product] [TransmiR; PMID 23400877]
12. PRDM1 (PR domain zinc finger protein 1) represses transcription of [this gene product] [TransmiR; PMID 26655851]
13. PSMD9 (26S proteasome non-ATPase regulatory subunit 9) regulates transcription of [this gene product] [TransmiR; PMID 20203269]
14. RBPJ (Recombining binding protein suppressor of hairless) represses transcription of [this gene product] [TransmiR; PMID 26236014]
15. RELA (Transcription factor p65) induces transcription of [this gene product] [TransmiR; PMID 21245048]
16. SNAI2 (Zinc finger protein SNAI2) induces transcription of [this gene product] [TransmiR; PMID 23939688]
17. SRSF1 (Serine/arginine-rich splicing factor 1) induces transcription of [this gene product] [TransmiR; PMID 20385090]
18. TP53 (Cellular tumor antigen p53) represses transcription of [this gene product] [TransmiR; PMID 26886852]
19. ZBTB16 (Zinc finger and BTB domain-containing protein 16) represses transcription of [this gene product] [TransmiR; PMID 18417445]

Target: hsa-miR-222-5p
Identifier: MIMAT0004569